EC 1.4.3.21: primary-amine oxidase (BRENDA) (part 2 of 5)

Longu, S.; Mura, A.; Padiglia, A.; Medda, R.; Floris, G. Mechanism-based inactivators of plant copper/quinone containing amine oxidases (2005), Phytochemistry, 66, 1751-1758.
Organisms: Lathyrus sativus, Lens culinaris, Onobrychis viciifolia, Pisum sativum
Protein: gpao (Q6A174) (fragment) [Lathyrus sativus]; Q43077 [Pisum sativum]
Substrates and products: 1,4-diamino-2-butyne + H2O + O2 -> ? [Onobrychis viciifolia, Pisum sativum, Lathyrus sativus]; 1,4-diamino-2-butyne + H2O + O2 -> ? (during the oxidation of these suicide substrates, the reversible formation of an enzyme-killer product complex occurs followed by an irreversible inactivation of the enzyme, typical of mechanism-based inactivation) [Lens culinaris]; 1,4-diamino-2-chloro-2-butene + H2O + O2 -> ? [Onobrychis viciifolia, Pisum sativum, Lathyrus sativus]; 1,4-diamino-2-chloro-2-butene + H2O + O2 -> ? (during the oxidation of these suicide substrates, the reversible formation of an enzyme-killer product complex occurs followed by an irreversible inactivation of the enzyme, typical of mechanism-based inactivation) [Lens culinaris]; 1,5-diamino-2-pentyne + H2O + O2 -> ? [Onobrychis viciifolia, Pisum sativum, Lathyrus sativus]; 1,5-diamino-2-pentyne + H2O + O2 -> ? (during the oxidation of these suicide substrates, the reversible formation of an enzyme-killer product complex occurs followed by an irreversible inactivation of the enzyme, typical of mechanism-based inactivation) [Lens culinaris]; 1,6-diamino-2,4-hexadiyne + H2O + O2 -> ? [Onobrychis viciifolia, Pisum sativum, Lathyrus sativus]; 1,6-diamino-2,4-hexadiyne + H2O + O2 -> ? (during the oxidation of these suicide substrates, the reversible formation of an enzyme-killer product complex occurs followed by an irreversible inactivation of the enzyme, typical of mechanism-based inactivation) [Lens culinaris]; 2-bromoethylamine + H2O + O2 -> bromoacetaldehyde + NH3 + H2O2 [Onobrychis viciifolia, Pisum sativum, Lathyrus sativus]; 2-bromoethylamine + H2O + O2 -> bromoacetaldehyde + NH3 + H2O2 (during the oxidation of these suicide substrates, the reversible formation of an enzyme-killer product complex occurs followed by an irreversible inactivation of the enzyme, typical of mechanism-based inactivation) [Lens culinaris]; 3,3-bis(aminoethyl)-1-hydroxy-2-oxo-1-triazene + H2O + O2 -> ? [Onobrychis viciifolia, Pisum sativum, Lathyrus sativus]; 3,3-bis(aminoethyl)-1-hydroxy-2-oxo-1-triazene + H2O + O2 -> ? (during the oxidation of these suicide substrates, the reversible formation of an enzyme-killer product complex occurs followed by an irreversible inactivation of the enzyme, typical of mechanism-based inactivation) [Lens culinaris]; alkylamines 2-bromoethylamine and 2-chloroethylamine, and the short diamine 1,2-diaminoethane are both poor substrates and irreversible inactivators of LSAO [Lens culinaris]; N6-(4-aminobut-2-ynyl)adenine + H2O + O2 -> ? [Onobrychis viciifolia, Pisum sativum, Lathyrus sativus]; N6-(4-aminobut-2-ynyl)adenine + H2O + O2 -> ? (during the oxidation of these suicide substrates, the reversible formation of an enzyme-killer product complex occurs followed by an irreversible inactivation of the enzyme, typical of mechanism-based inactivation) [Lens culinaris]; tryptamine + H2O + O2 -> 1H-indol-3-ylacetaldehyde + NH3 + H2O2 [Onobrychis viciifolia, Pisum sativum, Lathyrus sativus]; tryptamine + H2O + O2 -> 1H-indol-3-ylacetaldehyde + NH3 + H2O2 (during the oxidation of these suicide substrates, the reversible formation of an enzyme-killer product complex occurs followed by an irreversible inactivation of the enzyme, typical of mechanism-based inactivation) [Lens culinaris]; tyramine + H2O + O2 -> 4-hydroxyphenylethanal + NH3 + H2O2 [Onobrychis viciifolia, Pisum sativum, Lathyrus sativus]; tyramine + H2O + O2 -> ? (during the oxidation of these suicide substrates, the reversible formation of an enzyme-killer product complex occurs followed by an irreversible inactivation of the enzyme, typical of mechanism-based inactivation) [Lens culinaris]
Cofactors: topaquinone (quinone of 2,4,5-trihydroxyphenylalanine, TPQ) [Lens culinaris, Onobrychis viciifolia, Pisum sativum, Lathyrus sativus]
Metals and ions: Cu2+ [Lens culinaris, Onobrychis viciifolia, Pisum sativum, Lathyrus sativus]
Inhibitors (-): 1,2-Diaminoethane [Lens culinaris]; 1,4-diamino-2-butyne (during the oxidation of these suicide substrates, the reversible formation of an enzyme-killer product complex occurs followed by an irreversible inactivation of the enzyme, typical of mechanism-based inactivation) [Lathyrus sativus, Lens culinaris, Onobrychis viciifolia, Pisum sativum]; 1,4-diamino-2-chloro-2-butene (during the oxidation of these suicide substrates, the reversible formation of an enzyme-killer product complex occurs followed by an irreversible inactivation of the enzyme, typical of mechanism-based inactivation) [Lathyrus sativus, Lens culinaris, Onobrychis viciifolia, Pisum sativum]; 1,5-diamino-2-pentyne (during the oxidation of these suicide substrates, the reversible formation of an enzyme-killer product complex occurs followed by an irreversible inactivation of the enzyme, typical of mechanism-based inactivation) [Lathyrus sativus, Lens culinaris, Onobrychis viciifolia, Pisum sativum]; 1,6-diamino-2,4-hexadiyne (during the oxidation of these suicide substrates, the reversible formation of an enzyme-killer product complex occurs followed by an irreversible inactivation of the enzyme, typical of mechanism-based inactivation) [Lathyrus sativus, Lens culinaris, Onobrychis viciifolia, Pisum sativum]; 2-Bromoethylamine (during the oxidation of these suicide substrates, the reversible formation of an enzyme-killer product complex occurs followed by an irreversible inactivation of the enzyme, typical of mechanism-based inactivation) [Lathyrus sativus, Lens culinaris, Onobrychis viciifolia, Pisum sativum]; 2-chloroethylamine [Lens culinaris]; 3,3-bis(aminoethyl)-1-hydroxy-2-oxo-1-triazene (during the oxidation of these suicide substrates, the reversible formation of an enzyme-killer product complex occurs followed by an irreversible inactivation of the enzyme, typical of mechanism-based inactivation) [Lathyrus sativus, Lens culinaris, Onobrychis viciifolia, Pisum sativum]; N6-(4-aminobut-2-ynyl)adenine (during the oxidation of these suicide substrates, the reversible formation of an enzyme-killer product complex occurs followed by an irreversible inactivation of the enzyme, typical of mechanism-based inactivation) [Lathyrus sativus, Lens culinaris, Onobrychis viciifolia, Pisum sativum]; tryptamine (during the oxidation of these suicide substrates, the reversible formation of an enzyme-killer product complex occurs followed by an irreversible inactivation of the enzyme, typical of mechanism-based inactivation) [Lathyrus sativus, Lens culinaris, Onobrychis viciifolia, Pisum sativum]; tyramine (during the oxidation of these suicide substrates, the reversible formation of an enzyme-killer product complex occurs followed by an irreversible inactivation of the enzyme, typical of mechanism-based inactivation) [Lathyrus sativus, Lens culinaris, Onobrychis viciifolia, Pisum sativum]
Ki: 0.01 mM for 1,5-diamino-2-pentyne [Onobrychis viciifolia]; 0.05 mM for 1,5-diamino-2-pentyne [Lathyrus sativus]; 0.054 mM for 2-Bromoethylamine [Lens culinaris]; 0.28 mM for 3,3-bis(aminoethyl)-1-hydroxy-2-oxo-1-triazene [Lens culinaris]; 0.32 mM for 1,4-diamino-2-butyne [Pisum sativum]
KM: 0.5 mM for tryptamine [Lens culinaris]; 0.71 mM for tyramine [Lens culinaris]; 1 mM for 1,4-diamino-2-butyne [Pisum sativum]
kcat: 2.7 s-1 for tryptamine [Lens culinaris]; 12.8 s-1 for tyramine [Lens culinaris]
Source tissue: seedling [Lens culinaris, Pisum sativum]
Post-translational modification: topaquinone is derived by post-translational modification of a conserved tyrosine residue in the protein chain [Lens culinaris, Onobrychis viciifolia, Pisum sativum, Lathyrus sativus]
Subunits: dimer [Onobrychis viciifolia]
Names used: Cu/TPQ amine oxidase [Lens culinaris, Onobrychis viciifolia, Pisum sativum, Lathyrus sativus]; GPAO [Lathyrus sativus]; grass pea amine oxidase [Lathyrus sativus]; lentil seedling amine oxidase [Lens culinaris]; LSAO [Lens culinaris]; OVAO [Onobrychis viciifolia]; pea seedling amine oxidase [Pisum sativum]; PSAO [Pisum sativum]; sainfoin amine oxidase [Onobrychis viciifolia]

Dai, X.; Ou, X.; Hao, X.; Cao, D.; Tang, Y.; Hu, Y.; Li, X.; Tang, C. Synthetic liver X receptor agonist T0901317 inhibits semicarbazide-sensitive amine oxidase gene expression and activity in apolipoprotein E knockout mice (2008), Acta Biochim. Biophys. Sin. (Shanghai), 40, 261-268.
Organisms: Mus musculus
Natural substrates and products: T0901317 inhibits SSAO gene expression and its activity in atherogenic apoE-/- mice. The atheroprotective effect of LXR agonist T0901317 is related to the inhibition of SSAO gene expression and its activity
Substrates and products: benzylamine + H2O + O2 -> benzaldehyde + NH3 + H2O2
Names used: SSAO

Gokturk, C.; Sugimoto, H.; Blomgren, B.; Roomans, G.M.; Forsberg-Nilsson, K.; Oreland, L.; Sjoquist, M. Macrovascular changes in mice overexpressing human semicarbazide-sensitive amine oxidase in smooth muscle cells (2007), Am. J. Hypertens., 20, 743-750.
Organisms: Homo sapiens
Natural substrates and products: physiologic role for SSAO in elastin maturation
Substrates and products: benzylamine + H2O + O2 -> benzaldehyde + NH3 + H2O2
Cloning: mice overexpressing human semicarbazide-sensitive amine oxidase in smooth muscle cells. No differences in elastin quantity or lung capacity could be observed between transgenic or nontransgenic littermates. Pulse pressure is higher in transgenic mice, and aorta shows elastin fibers parallel with the aorta wall (i. e., straight fibers instead of folded compared with control mice). No difference in the response to adrenaline or sodium chloride is observed between the transgenic and control mice. The control mice have a clear decrease in blood pressure with a longer duration as a response to injection of a nitric oxide donor, sodium nitroprusside, compared with transgenic mice where only a minor response is observed. The SSAO activity in serum of control mice is elevated in response to injection of the NO donor, but not in response to a ganglion blocker
Names used: semicarbazide-sensitive amine oxidase; SSAO

Di Paolo, M.L.; Pesce, C.; Lunelli, M.; Scarpa, M.; Rigo, A. N-alkanamines as substrates to probe the hydrophobic region of bovine serum amine oxidase active site: a kinetic and spectroscopic study (2007), Arch. Biochem. Biophys., 465, 50-60.
Organisms: Bos taurus
Substrates and products: 1-aminobutane + H2O + O2 -> butanal + NH3 + H2O2; 1-aminoheptane + H2O + O2 -> heptanal + NH3 + H2O2; 1-aminohexane + H2O + O2 -> hexanal + NH3 + H2O2; 1-aminononane + H2O + O2 -> nonanal + NH3 + H2O2 (the aliphatic chain of 1-aminononane induces a shift in the pKa-value of the product Schiff base, the hydrolysis of which appears to be a rate-determining step of the reaction); 1-aminooctane + H2O + O2 -> octanal + NH3 + H2O2; 1-aminopentane + H2O + O2 -> pentanal + NH3 + H2O2
Names used: bovine serum amine oxidase; BSAO

Wang, G.J.; Lin, S.Y.; Wu, W.C.; Hou, W.C. DPPH radical scavenging and semicarbazide-sensitive amine oxidase inhibitory and cytotoxic activities of Taiwanofungus camphoratus (Chang-chih) (2007), Biosci. Biotechnol. Biochem., 71, 1873-1878.
Organisms: Homo sapiens, Mus musculus
Substrates and products: benzylamine + H2O + O2 -> benzaldehyde + NH3 + H2O2 [Mus musculus, Homo sapiens]
Inhibitors (-): extract from Taiwanofungus camphoratus [Homo sapiens, Mus musculus]
Source tissue: B16-F10 cell [Mus musculus]; HT-1080 cell [Homo sapiens]
Names used: semicarbazide-sensitive amine oxidase [Mus musculus, Homo sapiens]; SSAO [Mus musculus, Homo sapiens]

Yraola, F.; Garcia-Vicente, S.; Marti, L.; Albericio, F.; Zorzano, A.; Royo, M. Understanding the mechanism of action of the novel SSAO substrate (C7NH10)6(V10O28).2H2O, a prodrug of peroxovanadate insulin mimetics (2007), Chem. Biol. Drug Des., 69, 423-428.
Organisms: Homo sapiens, Mus musculus, Rattus norvegicus
Protein: recombinant [Homo sapiens]
Substrates and products: benzylamine + H2O + O2 -> benzaldehyde + NH3 + H2O2 [Mus musculus, Homo sapiens, Rattus norvegicus]; hexakis(benzylammonium) decavanadate (V) dihydrate + H2O + O2 -> ? [Mus musculus, Homo sapiens, Rattus norvegicus]
KM: 0.0127 mM for benzylamine (37°C) [Rattus norvegicus]; 0.014 mM for hexakis(benzylammonium) decavanadate (V) dihydrate (37°C) [Rattus norvegicus]; 0.061 mM for benzylamine (37°C) [Mus musculus]; 0.0865 mM for hexakis(benzylammonium) decavanadate (V) dihydrate (37°C) [Mus musculus]; 0.213 mM for hexakis(benzylammonium) decavanadate (V) dihydrate (37°C) [Homo sapiens]; 0.287 mM for benzylamine (37°C) [Homo sapiens]
Localisation: membrane [Mus musculus, Rattus norvegicus]
Source tissue: adipose tissue [Mus musculus, Rattus norvegicus]
Application: medicine (hexakis(benzylammonium) decavanadate (V) dihydrate acts as a prodrug of peroxovanadate insulin mimetics. SSAO oxidizes hexakis(benzylammonium) decavanadate (V) dihydrate to the same extent as it does benzylamine) [Mus musculus, Homo sapiens, Rattus norvegicus]
Names used: SSAO [Mus musculus, Homo sapiens, Rattus norvegicus]

Dunkel, P.; Gelain, A.; Barlocco, D.; Haider, N.; Gyires, K.; Sperlagh, B.; Magyar, K.; Maccioni, E.; Fadda, A.; Matyus, P. Semicarbazide-sensitive amine oxidase/vascular adhesion protein 1: recent developments concerning substrates and inhibitors of a promising therapeutic target (2008), Curr. Med. Chem., 15, 1827-1839.
Organisms: Bos taurus, Homo sapiens, Mus musculus, Rattus norvegicus
Substrates and products: 1-(3-fluoro-4-methylphenyl)methanamine + H2O + O2 -> ? + NH3 + H2O2 [Mus musculus, Bos taurus]; 1-(4-fluorophenyl)methanamine + H2O + O2 -> ? + NH3 + H2O2 [Mus musculus, Bos taurus]; 2-phenylethanamine + H2O + O2 -> ? + NH3 + H2O2 [Mus musculus, Bos taurus]; 3-phenylpropan-1-amine + H2O + O2 -> ? + NH3 + H2O2 [Mus musculus, Bos taurus]; 4-(aminomethyl)-N-[3-(aminomethyl)benzyl]benzamide + H2O + O2 -> ? + NH3 + H2O2 [Mus musculus, Bos taurus]; 4-phenylbutan-1-amine + H2O + O2 -> ? + NH3 + H2O2 [Mus musculus, Bos taurus]; allyl [3-(aminomethyl)benzyl]carbamate + H2O + O2 -> ? + NH3 + H2O2 [Mus musculus, Bos taurus]; benzylamine + H2O + O2 -> benzaldehyde + NH3 + H2O2 [Mus musculus, Homo sapiens, Rattus norvegicus, Bos taurus]; N-[3-(aminomethyl)benzyl]-4-bromobenzamide + H2O + O2 -> ? + NH3 + H2O2 [Mus musculus, Bos taurus]; N-[3-(aminomethyl)benzyl]acetamide + H2O + O2 -> ? + NH3 + H2O2 [Mus musculus, Bos taurus]; N-[3-(aminomethyl)benzyl]benzamide + H2O + O2 -> ? + NH3 + H2O2 [Mus musculus, Bos taurus]; N-[3-(aminomethyl)benzyl]propanamide + H2O + O2 -> ? + NH3 + H2O2 [Mus musculus, Bos taurus]
Inhibitors (-): (2-methylprop-2-en-1-yl)hydrazine [Bos taurus]; (2-phenylprop-2-en-1-yl)hydrazine [Bos taurus, Rattus norvegicus]; (2E)-3-chloroprop-2-en-1-amine [Bos taurus]; (2Z)-3-chloroprop-2-en-1-amine [Bos taurus]; 1-(2,5-dihydro-1H-pyrrol-3-yl)isoquinoline [Bos taurus]; 1-(isoquinolin-1-ylcarbonyl)pyrrolidine-2-carboxamide [Homo sapiens]; 1-ethyl-2-[2-(4-fluorophenyl)prop-2-en-1-yl]hydrazine [Rattus norvegicus]; 1-[2-(4-fluorophenyl)prop-2-en-1-yl]-2-methylhydrazine [Rattus norvegicus]; 2-(2,5-dihydro-1H-pyrrol-3-yl)pyridine [Bos taurus]; 2-(4-[2-[2-(acetylamino)-2,3-dihydro-1,3-thiazol-4-yl]ethyl]phenyl)-N-[amino(imino)methyl]acetamide [Homo sapiens]; 2-(aminooxy)-1-(3,4-dimethoxyphenyl)ethanol [Bos taurus]; 2-(aminooxy)-1-phenylethanol [Bos taurus]; 2-([[4-(1,1-dimethylpropyl)phenyl]sulfonyl]amino)-N,3-dihydroxybutanamide [Homo sapiens]; 2-amino-N-[2-fluoro-3-(trifluoromethyl)benzyl]acetamide [Rattus norvegicus]; 2-amino-N-[2-fluoro-5-(trifluoromethyl)benzyl]acetamide [Rattus norvegicus]; 2-amino-N-[3-fluoro-5-(trifluoromethyl)benzyl]acetamide [Rattus norvegicus]; 2-amino-N-[4-fluoro-3-(trifluoromethyl)benzyl]acetamide [Rattus norvegicus]; 2-[(biphenyl-4-ylacetyl)amino]pentanedioic acid [Homo sapiens]; 3-(2,5-dihydro-1H-pyrrol-3-yl)pyridine [Bos taurus]; 3-(4-methoxyphenyl)-N-methyl-5-(1H-pyrrol-2-yl)-4,5-dihydro-1H-pyrazole-1-carbothioamide [Rattus norvegicus]; 3-bromoprop-2-yn-1-amine [Bos taurus]; 3-[2-(3-methoxyphenyl)ethyl]-2,5-dihydro-1H-pyrrole [Rattus norvegicus]; 4-(2-naphthyloxy)but-2-yn-1-amine [Bos taurus]; 4-(4-methoxyphenoxy)but-2-yn-1-amine [Bos taurus]; 4-(4-methylphenoxy)but-2-yn-1-amine [Bos taurus]; 4-(4-nitrophenoxy)but-2-yn-1-amine [Bos taurus]; 4-amino-3-hydroxy-N-(3-phenylpropyl)benzamide [Homo sapiens]; 4-aminobut-2-ynenitrile [Bos taurus]; 4-bromo-N-[2-(hydroxyamino)-2-oxoethyl]benzamide [Homo sapiens]; 4-phenoxybut-2-yn-1-amine [Bos taurus]; 5-amino-2-hydroxy-N-(3-phenylpropyl)benzamide [Homo sapiens]; but-3-yn-1-amine [Bos taurus]; buta-2,3-dien-1-amine [Bos taurus]; N,3-dihydroxy-2-[(2-naphthylsulfonyl)amino]butanamide [Homo sapiens]; N-allyl-3-(4-methoxyphenyl)-5-(1H-pyrrol-2-yl)-4,5-dihydro-1H-pyrazole-1-carbothioamide [Rattus norvegicus]; N-ethyl-3-(4-methoxyphenyl)-5-(1H-pyrrol-2-yl)-4,5-dihydro-1H-pyrazole-1-carbothioamide [Rattus norvegicus]; N-[2-(hydroxyamino)-2-oxoethyl]-2-(2-methyl-1H-indol-3-yl)acetamide [Homo sapiens]; N-[4-(2-[4-[(2-amino-1H-imidazol-5-yl)methyl]phenyl]ethyl)-1,3-thiazol-2-yl]acetamide [Homo sapiens]; N-[4-[2-(4-carbamimidamidophenyl)ethyl]-5-(4-sulfamoylbenzyl)-1,3-thiazol-2-yl]acetamide [Homo sapiens]; N-[4-[2-(4-[[amino(imino)methyl]amino]phenyl)ethyl]-1,3-thiazol-2-yl]acetamide [Homo sapiens]; [(2E)-3-fluoro-2-phenylprop-2-en-1-yl]hydrazine [Rattus norvegicus]; [2-(2-methylphenyl)prop-2-en-1-yl]hydrazine [Rattus norvegicus]; [2-(4-chlorophenyl)prop-2-en-1-yl]hydrazine [Rattus norvegicus]; [2-(4-fluorophenyl)prop-2-en-1-yl]hydrazine [Rattus norvegicus]
IC50: 0.0000017 mM for 1-[2-(4-fluorophenyl)prop-2-en-1-yl]-2-methylhydrazine [Rattus norvegicus]; 0.000002 mM for (2-phenylprop-2-en-1-yl)hydrazine [Rattus norvegicus]; 0.0000026 mM for 2-(4-[2-[2-(acetylamino)-2,3-dihydro-1,3-thiazol-4-yl]ethyl]phenyl)-N-[amino(imino)methyl]acetamide [Homo sapiens]; 0.000003 mM for [2-(4-chlorophenyl)prop-2-en-1-yl]hydrazine [Rattus norvegicus]; 0.000004 mM for [2-(2-methylphenyl)prop-2-en-1-yl]hydrazine [Rattus norvegicus]; 0.000004 mM for 2-([[4-(1,1-dimethylpropyl)phenyl]sulfonyl]amino)-N,3-dihydroxybutanamide [Homo sapiens]; 0.0000045 mM for N-[4-[2-(4-carbamimidamidophenyl)ethyl]-5-(4-sulfamoylbenzyl)-1,3-thiazol-2-yl]acetamide [Homo sapiens]; 0.000005 mM for [(2E)-3-fluoro-2-phenylprop-2-en-1-yl]hydrazine [Rattus norvegicus]; 0.0000053 mM for N-[4-(2-[4-[(2-amino-1H-imidazol-5-yl)methyl]phenyl]ethyl)-1,3-thiazol-2-yl]acetamide [Homo sapiens]; 0.000006 mM for [2-(4-fluorophenyl)prop-2-en-1-yl]hydrazine [Rattus norvegicus]; 0.00001 mM for 2-amino-N-[2-fluoro-5-(trifluoromethyl)benzyl]acetamide [Rattus norvegicus]; 0.000015 mM for 2-amino-N-[2-fluoro-3-(trifluoromethyl)benzyl]acetamide [Rattus norvegicus]; 0.000033 mM for 2-amino-N-[3-fluoro-5-(trifluoromethyl)benzyl]acetamide [Rattus norvegicus]; 0.000033 mM for N-[2-(hydroxyamino)-2-oxoethyl]-2-(2-methyl-1H-indol-3-yl)acetamide [Homo sapiens]; 0.000035 mM for (2-phenylprop-2-en-1-yl)hydrazine [Bos taurus]; 0.00005 mM for 2-(aminooxy)-1-phenylethanol [Bos taurus]; 0.000054 mM for N,3-dihydroxy-2-[(2-naphthylsulfonyl)amino]butanamide [Homo sapiens]; 0.000055 mM for (2-methylprop-2-en-1-yl)hydrazine [Bos taurus]; 0.000078 mM for 1-(isoquinolin-1-ylcarbonyl)pyrrolidine-2-carboxamide [Homo sapiens]; 0.00009 mM for 2-(aminooxy)-1-(3,4-dimethoxyphenyl)ethanol [Bos taurus]; 0.0001 mM for 4-bromo-N-[2-(hydroxyamino)-2-oxoethyl]benzamide [Homo sapiens]; 0.000125 mM for 2-[(biphenyl-4-ylacetyl)amino]pentanedioic acid [Homo sapiens]; 0.000146 mM for 4-amino-3-hydroxy-N-(3-phenylpropyl)benzamide [Homo sapiens]; 0.00015 mM for N-[4-[2-(4-[[amino(imino)methyl]amino]phenyl)ethyl]-1,3-thiazol-2-yl]acetamide [Homo sapiens]; 0.00018 mM for 2-amino-N-[4-fluoro-3-(trifluoromethyl)benzyl]acetamide [Rattus norvegicus]; 0.00023 mM for 1-ethyl-2-[2-(4-fluorophenyl)prop-2-en-1-yl]hydrazine [Rattus norvegicus]; 0.0005 mM for 3-[2-(3-methoxyphenyl)ethyl]-2,5-dihydro-1H-pyrrole [Rattus norvegicus]; 0.000575 mM for 5-amino-2-hydroxy-N-(3-phenylpropyl)benzamide [Homo sapiens]; 0.00075 mM for 2-(2,5-dihydro-1H-pyrrol-3-yl)pyridine [Bos taurus]; 0.00086 mM for 1-(2,5-dihydro-1H-pyrrol-3-yl)isoquinoline [Bos taurus]; 0.00125 mM for buta-2,3-dien-1-amine [Bos taurus]; 0.0015 mM for 3-(2,5-dihydro-1H-pyrrol-3-yl)pyridine [Bos taurus]; 0.002 mM for (2E)-3-chloroprop-2-en-1-amine [Bos taurus]; 0.0029 mM for but-3-yn-1-amine [Bos taurus]; 0.01 mM for 3-bromoprop-2-yn-1-amine [Bos taurus]; 0.011 mM for (2Z)-3-chloroprop-2-en-1-amine [Bos taurus]; 0.013 mM for 4-aminobut-2-ynenitrile [Bos taurus]; 0.02 mM for 4-(4-methoxyphenoxy)but-2-yn-1-amine [Bos taurus]; 0.02 mM for 4-(4-nitrophenoxy)but-2-yn-1-amine [Bos taurus]; 0.022 mM for 4-(4-methylphenoxy)but-2-yn-1-amine [Bos taurus]; 0.025 mM for 4-(2-naphthyloxy)but-2-yn-1-amine [Bos taurus]; 0.042 mM for 3-(4-methoxyphenyl)-N-methyl-5-(1H-pyrrol-2-yl)-4,5-dihydro-1H-pyrazole-1-carbothioamide [Rattus norvegicus]; 0.17 mM for N-ethyl-3-(4-methoxyphenyl)-5-(1H-pyrrol-2-yl)-4,5-dihydro-1H-pyrazole-1-carbothioamide [Rattus norvegicus]; 0.2 mM for 4-phenoxybut-2-yn-1-amine [Bos taurus]; 0.225 mM for N-allyl-3-(4-methoxyphenyl)-5-(1H-pyrrol-2-yl)-4,5-dihydro-1H-pyrazole-1-carbothioamide [Rattus norvegicus]
Source tissue: adipose tissue [Homo sapiens]; blood plasma [Homo sapiens]; lung [Rattus norvegicus]
Names used: SSAO [Mus musculus, Homo sapiens, Rattus norvegicus, Bos taurus]

Roessner, V.; Weber, A.; Becker, A.; Beck, G.; Frieling, H.; Bleich, S. Decreased serum activity of semicarbazide-sensitive amine oxidase (SSAO) in patients treated with second generation antipsychotics: a link to impaired glucose metabolism ? (2007), Eur. J. Clin. Pharmacol., 63, 425-429.
Organisms: Homo sapiens
Substrates and products: benzylamine + H2O + O2 -> benzaldehyde + NH3 + H2O2
Source tissue: blood serum (decreased SSAO serum activity in schizophrenic patients treated with second generation antipsychotics known to disturb glucose metabolism)
Names used: semicarbazide-sensitive amine oxidase; SSAO

Lin, S.Y.; Wang, C.C.; Lu, Y.L.; Wu, W.C.; Hou, W.C. Antioxidant, anti-semicarbazide-sensitive amine oxidase, and anti-hypertensive activities of geraniin isolated from Phyllanthus urinaria (2008), Food Chem. Toxicol., 46, 2485-2492.
Organisms: Bos taurus
Substrates and products: benzylamine + H2O + O2 -> benzaldehyde + NH3 + H2O2
Inhibitors (-): geraniin (competitive inhibition. Inhibitory activities of 10.87%, 37.24%, 77.67%, and 95.77%, respectively, for 0.00066, 0.00164, 0.00328, and 0.00656 mM of geraniin)
Ki: 0.0007 mM for geraniin (pH 7.4, 37°C)
IC50: 0.00658 mM for geraniin (pH 7.4, 37°C)
Source tissue: blood plasma
Names used: semicarbazide-sensitive amine oxidase; SSAO

Fracassini, L.; Alfarano, C.; Romagnani, B.; Pirisino, R.; Raimondi, L. Endogenous substrates of the semicarbazide-sensitive amine oxidase increased nitric oxide production in rat white adipocytes (2008), Inflamm. Res., 57, S53-S54.
Organisms: Rattus norvegicus
Substrates and products: benzylamine + H2O + O2 -> benzaldehyde + NH3 + H2O2
Inhibitors (-): MDL 72223
Source tissue: adipose tissue (SSAO activity regulates NO availability in white adipose tissue)
Names used: semicarbazide-sensitive amine oxidase

Moore, R.H.; Spies, M.A.; Culpepper, M.B.; Murakawa, T.; Hirota, S.; Okajima, T.; Tanizawa, K.; Mure, M. Trapping of a dopaquinone intermediate in the TPQ cofactor biogenesis in a copper-containing amine oxidase from Arthrobacter globiformis (2007), J. Am. Chem. Soc., 129, 11524-11534.
Organisms: Arthrobacter globiformis
Protein: P46881
Substrates and products: 2-phenylethylamine + H2O + O2 -> 2-phenylethanal + NH3 + H2O2
Cofactors: topaquinone
Metals and ions: copper
Variants: D298K (in contrast to M602K and wild-type enzyme, the quinone in D298K does not react with any of the hydrazines. D298K shows no activity toward oxidative deamination of 2-phenylethylamine. The quinone formed in D298K is trapped in a conformation that can not react with amines. D298K contains a quinone other than topaquinone); M602K (the mutant enzyme shows 20% activity toward 2-phenylethylamine in comparison to wild-type enzyme)
Crystal structure: the X-ray crystal structure of D298K at 1.7 A resolution
Names used: AGAO; CAO; Copper amine oxidase

Langley, D.B.; Brown, D.E.; Cheruzel, L.E.; Contakes, S.M.; Duff, A.P.; Hilmer, K.M.; Dooley, D.M.; Gray, H.B.; Guss, J.M.; Freeman, H.C. Enantiomer-specific binding of ruthenium(II) molecular wires by the amine oxidase of Arthrobacter globiformis (2008), J. Am. Chem. Soc., 130, 8069-8078.
Organisms: Arthrobacter globiformis
Protein: P46881
Substrates and products: benzylamine + H2O + O2 -> benzaldehyde + NH3 + H2O2
Inhibitors (-): ruthenium(II) molecular wires (the enzyme is reversibly inhibited by molecular wires comprising a Ru(II) complex head group and an aromatic tail group joined by an alkane linker)
Crystal structure: hanging-drop vapor diffusion method. Crystal structures of a series of Ru(II)-wire-enzyme complexes differing with respect to the length of the alkane linker
Names used: AGAO; Copper amine oxidase

Hernandez-Guillamon, M.; Bolea, I.; Sole, M.; Boada, M.; Tipton, K.F.; Unzeta, M. Sodium bicarbonate enhances membrane-bound and soluble human semicarbazide-sensitive amine oxidase activity in vitro (2007), J. Biochem., 142, 571-576.
Organisms: Homo sapiens
Substrates and products: benzylamine + H2O + O2 -> benzaldehyde + NH3 + H2O2
Metals and ions: sodium bicarbonate (activates)
Localisation: membrane; soluble
Source tissue: aorta; blood plasma
Names used: semicarbazide-sensitive amine oxidase; SSAO

Lee, H.I.; Kim, Y.M.; Ro, Y.T. Purification and characterization of a copper-containing amine oxidase from Mycobacterium sp. strain JC1 DSM 3803 grown on benzylamine (2008), J. Biochem., 144, 107-114.
Organisms: Mycobacterium sp., Mycobacterium sp. DSM 3803 / JC1
Substrates and products: benzylamine + H2O + O2 -> benzaldehyde + NH3 + H2O2 (best oxidized substrate) [Mycobacterium sp., Mycobacterium sp. DSM 3803 / JC1]; histamine + H2O + O2 -> (imidazol-4-yl)acetaldehyde + NH3 + H2O2 [Mycobacterium sp., Mycobacterium sp. DSM 3803 / JC1]; tyramine + H2O + O2 -> 4-hydroxyphenylethanal + NH3 + H2O2 [Mycobacterium sp., Mycobacterium sp. DSM 3803 / JC1]
Cofactors: no evidences of topaquinone cofactor involvement [Mycobacterium sp.]
Metals and ions: copper (the purified enzyme contains 2.39 mol of copper per mol of subunit) [Mycobacterium sp.]
Inhibitors (-): isoniazid (0.2 mM, 42% inhibition of dimeric enzyme, 39% inhibition of tetrameric enzyme) [Mycobacterium sp.]; KCl (100 mM, 88% inhibition of dimeric and tetrameric enzyme) [Mycobacterium sp.]; no effect: DTT or EDTA at 1 mM, 1,4-diamino-2-butanone, sodium azide or KCN [Mycobacterium sp.]; NaCl (100 mM, 88% inhibition of dimeric and tetrameric enzyme) [Mycobacterium sp.]; o-phenylenediamine (0.2 mM, 33% inhibition of dimeric enzyme, 26% inhibition of tetrameric enzyme) [Mycobacterium sp.]; Semicarbazide (0.2 mM, 49% inhibition of dimeric enzyme, 45% inhibition of tetrameric enzyme) [Mycobacterium sp.]
KM: 0.0045 mM for benzylamine (dimeric enzyme) [Mycobacterium sp.]; 0.005 mM for benzylamine (tetrameric enzyme) [Mycobacterium sp.]
Specific activity: 3.1 µmol/min/mg (tetrameric enzyme) [Mycobacterium sp.]; 6.7 µmol/min/mg (dimeric enzyme) [Mycobacterium sp.]
Source tissue: culture condition:benzylamine-grown cell [Mycobacterium sp.]
Subunits: dimer (2 * 75000, SDS-PAGE) [Mycobacterium sp.]; tetramer (4 * 75000, SDS-PAGE) [Mycobacterium sp.]
Molecular weight: 75000 Da (2 * 75000, SDS-PAGE) [Mycobacterium sp.]; 75000 Da (4 * 75000, SDS-PAGE) [Mycobacterium sp.]; 150000 Da (dimer, gel filtration) [Mycobacterium sp.]; 300000 Da (tetramer, gel filtration) [Mycobacterium sp.]
pH optimum: 7 (specific activities of dimeric and tetrameric enzyme form in Tris buffer at pH 7.0 is about 6fold lower than those in phosphate buffer at same pH) [Mycobacterium sp.]
Names used: semicarbazide-sensitive amine oxidase [Mycobacterium sp.]; SSAO [Mycobacterium sp.]

Wiwanitkit, V. Synergistic interaction between semicarbazide-sensitive amine oxidase and angiotensin-converting enzyme in diabetes: functional analysis by gene ontology (2008), J. Diabetes Complicat., 22, 413-419.
Organisms: Homo sapiens
Protein: AOC3 (Q16853)
Natural substrates and products: synergistic interaction between semicarbazide-sensitive amine oxidase and angiotensin-converting enzyme in diabetes. Semicarbazide-sensitive amine oxidase is involved in the following biological processes: vision, inflammatory response, biogenic amine metabolism, catecholamine metabolism, amine metabolism, cell adhesion
Names used: semicarbazide-sensitive amine oxidase; SSAO

An, Z.; Jing, W.; Liu, Y.; Zhang, W. Hydrogen peroxide generated by copper amine oxidase is involved in abscisic acid-induced stomatal closure in Vicia faba (2008), J. Exp. Bot., 59, 815-825.
Organisms: Vicia faba
Source tissue: guard cell (CuAO in Vicia faba guard cells is an essential enzymatic source for H2O2 production in absicic acid-induced stomatal closure via the degradation of putrescine)
Names used: Copper amine oxidase; CuAO

Leonetti, F.; Capaldi, C.; Pisani, L.; Nicolotti, O.; Muncipinto, G.; Stefanachi, A.; Cellamare, S.; Caccia, C.; Carotti, A. Solid-phase synthesis and insights into structure-activity relationships of safinamide analogues as potent and selective inhibitors of type B monoamine oxidase (2007), J. Med. Chem., 50, 4909-4916.
Organisms: Homo sapiens
Substrates and products: benzylamine + H2O + O2 -> benzaldehyde + NH3 + H2O2
Inhibitors (-): Semicarbazide
Source tissue: adipocyte (most of the SSAO found in adipose tissue originates from mature adipocytes); adipose tissue (most of the SSAO found in adipose tissue originates from mature adipocytes)
Names used: semicarbazide-sensitive amine oxidase; SSAO

Olivieri, A.; Tipton, K.; O'Sullivan, J. L-lysine as a recognition molecule for the VAP-1 function of SSAO (2007), J. Neural Transm., 114, 747-749.
Organisms: Bos taurus
Natural substrates and products: Semicarbazide-sensitive amine oxidase acts as a vascular-adhesion protein, mediating the adhesion of lymphocytes to vascular endothelial cells under inflammatory conditions
Substrates and products: benzylamine + H2O + O2 -> benzaldehyde + NH3 + H2O2
Inhibitors (-): L-Lys (the presence of L-lysine during the oxidation of benzylamine results in time- and dose-dependent inhibition of SSAO activity, in a process that is dependent on the H2O2 formed during benzylamine oxidation)
Ki: 0.0374 mM for L-Lys (pH 7.2, 37°C)
Source tissue: blood plasma
Names used: semicarbazide-sensitive amine oxidase; SSAO

O'Sullivan, J.; Davey, G.; OSullivan, M.; Tipton, K.F. Hydrogen peroxide derived from amine oxidation mediates the interaction between aminosugars and semicarbazide-sensitive amine oxidase (2007), J. Neural Transm., 114, 751-756.
Organisms: Bos taurus
Substrates and products: benzylamine + H2O + O2 -> benzaldehyde + NH3 + H2O2
Inhibitors (-): D-galactosamine
Source tissue: blood plasma
Names used: semicarbazide-sensitive amine oxidase; SSAO

Yabanoglu, S.; Ucar, G.; Gokhan, N.; Salgin, U.; Yesilada, A.; Bilgin, A.A. Interaction of rat lung SSAO with the novel 1-N-substituted thiocarbamoyl-3-substituted phenyl-5-(2-pyrolyl)-2-pyrazoline derivatives (2007), J. Neural Transm., 114, 769-773.
Organisms: Rattus norvegicus
Substrates and products: benzylamine + H2O + O2 -> benzaldehyde + NH3 + H2O2
Inhibitors (-): 3-(4-methoxyphenyl)-N-methyl-5-(1H-pyrrol-2-yl)-4,5-dihydro-1H-pyrazole-1-carbothioamide; N-allyl-3-(4-methoxyphenyl)-5-(1H-pyrrol-2-yl)-4,5-dihydro-1H-pyrazole-1-carbothioamide; N-ethyl-3-(4-methoxyphenyl)-5-(1H-pyrrol-2-yl)-4,5-dihydro-1H-pyrazole-1-carbothioamide; Semicarbazide
Ki: 0.0054 mM for Semicarbazide (37°C, 60 min preincubation); 0.0128 mM for Semicarbazide (37°C, no preincubation); 0.042 mM for 3-(4-methoxyphenyl)-N-methyl-5-(1H-pyrrol-2-yl)-4,5-dihydro-1H-pyrazole-1-carbothioamide (60 min preincubation); 0.07011 mM for 3-(4-methoxyphenyl)-N-methyl-5-(1H-pyrrol-2-yl)-4,5-dihydro-1H-pyrazole-1-carbothioamide (no preincubation); 0.17 mM for N-ethyl-3-(4-methoxyphenyl)-5-(1H-pyrrol-2-yl)-4,5-dihydro-1H-pyrazole-1-carbothioamide (60 min preincubation); 0.225 mM for N-allyl-3-(4-methoxyphenyl)-5-(1H-pyrrol-2-yl)-4,5-dihydro-1H-pyrazole-1-carbothioamide (60 min preincubation); 0.23 mM for N-ethyl-3-(4-methoxyphenyl)-5-(1H-pyrrol-2-yl)-4,5-dihydro-1H-pyrazole-1-carbothioamide (no preincubation); 0.28 mM for N-allyl-3-(4-methoxyphenyl)-5-(1H-pyrrol-2-yl)-4,5-dihydro-1H-pyrazole-1-carbothioamide (no preincubation)
Specific activity: 0.00555 µmol/min/mg
Source tissue: lung
Subunits: dimer (2 * 93000, SDS-PAGE after treatment with 2-mercaptoethanol)
Molecular weight: 93000 Da (2 * 93000, SDS-PAGE after treatment with 2-mercaptoethanol); 184000 Da (non-denaturing PAGE)
Names used: SSAO